Reaction: 2 L-Glutamate + 2 Oxidized ferredoxin <-> L-Glutamine + 2-Oxoglutarate + 2 Reduced ferredoxin (SABIO-RK)